FOXA3 (forkhead box A3)
Signalling relations curated in SPIKE. Organism: Homo sapiens.

Interacts with: ACTN2 (IP) [PMID 16713569]; CPSF6 (IP) [PMID 16713569]